Data on one enzyme class from the literature (BRENDA)

Vuillaumier-Barrot, S.; Bouchet-Seraphin, C.; Chelbi, M.; Devisme, L.; Quentin, S.; Gazal, S.; Laquerriere, A.; Fallet-Bianco, C.; Loget, P.; Odent, S.; Carles, D.; Bazin, A.; Aziza, J.; Clemenson, A.; Guimiot, F.; Bonniere, M.; Monnot, S.; Bole-Feysot, C.; Bernard, J.P.; Loeuillet, L.; Gonzales, M.; Socha, K.; Grandchamp, B.; Atti้-Bitach, T.; Encha-Razavi, F.; Seta, N. Identification of mutations in TMEM5 and ISPD as a cause of severe cobblestone lissencephaly (2012), Am. J. Hum. Genet., 91, 1135-1143 .
Organisms: Homo sapiens
Function: physiological function TMEM5 mutations are frequently associated with gonadal dysgenesis and neural tube defects
Localisation: membrane type II transmembrane protein
Variants: D355V mutation identified in fetus with severe cobblestone lissencephaly; G94E mutation identified in fetus with severe cobblestone lissencephaly; R266G mutation identified in fetus with severe cobblestone lissencephaly; R340L mutation identified in fetus with severe cobblestone lissencephaly; Y339C mutation identified in fetus with severe cobblestone lissencephaly
Application: medicine gene defects of TMEM5 are involved in severe cobblestone lissencephaly type A

Manya, H.; Yamaguchi, Y.; Kanagawa, M.; Kobayashi, K.; Tajiri, M.; Akasaka-Manya, K.; Kawakami, H.; Mizuno, M.; Wada, Y.; Toda, T.; Endo, T. The muscular dystrophy gene TMEM5 encodes a ribitol beta1,4-xlosyltransferase required for the functional glycosylation of dystroglycan (2016), J. Biol. Chem., 291, 24618-24627 .
Organisms: Homo sapiens
Substrates and products: UDP-alpha-D-xylose + 3-O-[Rib-ol-P-Rib-ol-P-3-beta-D-GalNAc-(1,3)-beta-D-GlcNAc-(1,4)-O-6-P-alpha-D-Man]-Ser/Thr-[protein] -> UDP + 3-O-[beta-D-Xyl-(1,4)-Rib-ol-P-Rib-ol-P-3-beta-D-GalNAc-(1,3)-beta-D-GlcNAc-(1,4)-O-6-P-alpha-D-Man]-Ser/Thr-[protein]
Function: physiological function (TMEM5 is a xylosyltransferase that forms the Xyl-beta-1,4-ribitol 5-phosphate linkage on O-mannosyl glycan. Disruption of the TMEM5 gene abrogates the elongation of the (3-GlcA-beta-1,3-Xyl-alpha-1-) unit on O-mannosyl glycan)
Variants: R340L (missense mutation found in an alpha-dystroglycanopathy patient, impairs xylosyltransferase activity); Y339C (missense mutation found in an alpha-dystroglycanopathy patient, impairs xylosyltransferase activity)

Nishihara, R.; Kobayashi, K.; Imae, R.; Tsumoto, H.; Manya, H.; Mizuno, M.; Kanagawa, M.; Endo, T.; Toda, T. Cell endogenous activities of fukutin and FKRP coexist with the ribitol xylosyltransferase, TMEM5 (2018), Biochem. Biophys. Res. Commun., 497, 1025-1030 .
Organisms: Homo sapiens
Natural substrates and products: UDP-alpha-D-xylose + 3-O-[Rib-ol-P-Rib-ol-P-3-beta-D-GalNAc-(1->3)-beta-D-GlcNAc-(1->4)-O-6-P-alpha-D-Man]-Ser/Thr-[protein] -> UDP + 3-O-[beta-D-Xyl-(1->4)-Rib-ol-P-Rib-ol-P-3-beta-D-GalNAc-(1->3)-beta-D-GlcNAc-(1->4)-O-6-P-alpha-D-Man]-Ser/Thr-[protein]
Substrates and products: UDP-alpha-D-xylose + Rib-ol-P-Rib-ol-P-phospho-CoreM3 peptide -> UDP + ?
Function: malfunction (enzyme defects cause Walker-Warburg syndrome)
Cloning: expressed in HEK-293 cells

Enzyme: EC 2.4.2.61: alpha-dystroglycan beta1,4-xylosyltransferase.
Synonyms: ribitol xylosyltransferase, ribitol-5-phosphate xylosyltransferase 1, RXYL1, RXYLT1, TMEM5, transmembrane protein 5
MetaCyc pathways: alpha-dystroglycan glycosylation
Vuillaumier-Barrot 2012, Protein: RXYLT1 (Q9Y2B1)
Vuillaumier-Barrot 2012, Names used: TMEM5
Manya 2016, Protein: RXYLT1 (Q9Y2B1)
Manya 2016, Names used: ribitol-5-phosphate xylosyltransferase 1; RXYLT1; TMEM5
Nishihara 2018, Names used: ribitol xylosyltransferase; RXYL1; TMEM5; transmembrane protein 5